Candidate Homo sapiens genes, from OCR of the figure and alias matching: CSK, SRC, IRS1, SYK, RHOA, RHEB, ATG13, EIF4E

Caption: PI3K/Akt/mTORC1 pathway, Ras/Raf/MEK/ERK pathway, mTORC2 signaling, and the EMT process. (A) Upstream regulators and accompanying pathways affecting mTORC1; (B) downstream effectors regulated by mTORC1. (1) mTORC1 and mTORC2: rictor and mTOR are components of mTORC2, whereas raptor is the binding protein of mTORC1. (2) RTKs: extracellular growth factors bind to RTK and activate IRS1 and Ras. (3) Src: Src is activated by ER or Csk; Src activates PI3K to regulate PI3K/Akt cascade and activates Ras to affect ERK pathway and PI3K/Akt cascade. (4) PI3K/Akt/mTORC1: the PI3K/Akt cascade is activated by IRS1, Src, Ras, and Syk; Akt suppresses TSC1/2 complex, which downregulates mTORC1 through Rheb, to upregulate mTORC1; mTORC1 phosphorylates S6K1 and 4E-BP1 to promote protein synthesis and cell growth, and phosphorylates ULK1 to inhibit autophagy; S6K1 inhibits IRS1 to form a feedback loop in PI3K/Akt/mTORC1 pathway. Activation of mTORC1 results in accumulation of HIF-1α which increases the expression of VEGF. (5) Ras/Raf/MEK/ERK: Ras activates Raf; as a result, activated MEK1/2 upregulates ERK to affect cell proliferation. It is an important compensatory pathway of the PI3K/Akt/mTORC1 pathway. (6) The cross-regulation of Ras/Raf/MEK/ERK and PI3K/Akt/mTORC1: ERK inhibits PI3K and promotes mTORC1 directly or through repressing TSC1/2 complex. PI3K/Akt/mTORC1 negatively regulates Ras/Raf/MEK/ERK pathway by Akt inhibiting Raf. (7) mTORC2: PI3K activates mTORC2, which in turn activates Akt; RhoA is activated by mTORC2 and activates ROCK to induce the inhibition of cofilin and actin, and the increase of stress fibers; RhoA signaling plays an important role in cell migration and invasiveness through EMT process. (8) EMT: ERK pathway and the constitutive mTORC1 pathway converge on the Fra1–ZEB-1/2 transcriptional network to promote migration and invasion; NFκB activated by Akt induces SNAIL1 stabilization which plays an integral role throughout EMT. (9) NR2F2: activated RAS upregulates COUP-TFII and increases lactate production; overproduction of lactate disrupts the interaction of TSC2 and Rheb to increase mTORC1 activity.
Paper: Possible Novel Therapeutic Targets in Lymphangioleiomyomatosis Treatment. Xixi Song, et al. Front Med (Lausanne). 2020;7:554134. PMC7542236, Figure 1
Pathway figure: PI3K/Akt/mTORC1 pathway, Ras/Raf/MEK/ERK pathway, mTORC2 signaling, and the EMT process
